3alpha,7beta-dihydroxy-12-oxo-5beta-cholan-24-oate + NADP(+) = 7,12-dioxo-lithocholate + NADPH + H(+)
Rhea reaction RHEA:53864

Left side:
- 3alpha,7beta-dihydroxy-12-oxo-5beta-cholan-24-oate [3α,7β-dihydroxy-12-oxo-5β-cholanate]: CHEBI:137886; formula C24H37O5, charge -1; SMILES C[C@H](CCC(=O)[O-])[C@H]1CC[C@H]2[C@@H]3[C@@H](O)C[C@@H]4C[C@H](O)CC[C@]4(C)[C@H]3CC(=O)[C@]12C
- NADP(+) [NADP(3−)]: CHEBI:58349; formula C21H25N7O17P3, charge -3; SMILES NC(=O)c1ccc[n+]([C@@H]2O[C@H](COP(=O)([O-])OP(=O)([O-])OC[C@H]3O[C@@H](n4cnc5c(N)ncnc54)[C@H](OP(=O)([O-])[O-])[C@@H]3O)[C@@H](O)[C@H]2O)c1
Right side:
- 7,12-dioxo-lithocholate [7,12-dioxolithocholate]: CHEBI:137789; formula C24H35O5, charge -1; SMILES C[C@H](CCC(=O)[O-])[C@H]1CC[C@H]2[C@@H]3C(=O)C[C@@H]4C[C@H](O)CC[C@]4(C)[C@H]3CC(=O)[C@]12C
- NADPH [NADPH(4−)]: CHEBI:57783; formula C21H26N7O17P3, charge -4; SMILES NC(=O)C1=CN([C@@H]2O[C@H](COP(=O)([O-])OP(=O)([O-])OC[C@H]3O[C@@H](n4cnc5c(N)ncnc54)[C@H](OP(=O)([O-])[O-])[C@@H]3O)[C@@H](O)[C@H]2O)C=CC1
- H(+) [hydron]: CHEBI:15378; formula H, charge 1; SMILES [H+]
Reaction SMILES (left to right): [H][C@@]12C[C@H](O)CC[C@]1(C)[C@@]1([H])CC(=O)[C@@]3(C)[C@@]([H])(CC[C@]3([H])[C@H](C)CCC(=O)[O-])[C@]1([H])[C@@H](O)C2.NC(=O)C1=CC=C[N+]([C@@H]2O[C@H](COP(=O)([O-])OP(=O)([O-])OC[C@H]3O[C@@H](N4C=NC5=C4N=CN=C5N)[C@H](OP(=O)([O-])[O-])[C@@H]3O)[C@@H](O)[C@H]2O)=C1>>[H][C@]12CC(=O)[C@@]3([H])[C@]4([H])CC[C@]([H])([C@H](C)CCC(=O)[O-])[C@@]4(C)C(=O)C[C@]3([H])[C@@]1(C)CC[C@@H](O)C2.NC(=O)C1=CN([C@@H]2O[C@H](COP(=O)([O-])OP(=O)([O-])OC[C@H]3O[C@@H](N4C=NC5=C4N=CN=C5N)[C@H](OP(=O)([O-])[O-])[C@@H]3O)[C@@H](O)[C@H]2O)C=CC1.[H+]
Status: approved, chemically balanced.

Enzymes curated in Swiss-Prot (1 proteins, 1 organisms):
- Clostridium sardiniense (Clostridium absonum): hdhb, 7beta-hydroxysteroid dehydrogenase (G9FRD6; physiological direction right-to-left; experimental; PMID:22198717)

Literature: PMID:22198717
